MNXR204553: reaction in the MetaNetX namespace

Reaction: desmethylastemizole [side 1] = desmethylastemizole [side 2]
Mass and charge balanced. Transport between compartments.
Compounds:
- desmethylastemizole (MNXM155187; chebi:175566), C27H29FN4O, charge 0, SMILES OC1=CC=C(CCN2CCC(NC3=NC4=C(C=CC=C4)N3CC3=CC=C(F)C=C3)CC2)C=C1

The same reaction in each source database:
- VMH DES_ASTZLte: Desmethylastemizole [cytosol] => Desmethylastemizole [extracellular]
- VMH DES_ASTZLtepp: Desmethylastemizole [cytosol] => Desmethylastemizole [periplasm]
- VMH DES_ASTZLtex: Desmethylastemizole [extracellular] => Desmethylastemizole [periplasm]
